Regulator: MED24 (mediator complex subunit 24)
Species: Homo sapiens
Database: CollecTRI2
Regulator class: transcription cofactor
Content: signed links from curated resources and from text mining of abstracts (ExTRI2); counts in brackets are statements of an increase or a decrease

Activated targets (3):
- LIPE (lipase E, hormone sensitive type): ExTRI2; PMID 36253617
- PNPLA2 (patatin like domain 2, triacylglycerol lipase): ExTRI2; PMID 36253617
- PPARG (peroxisome proliferator activated receptor gamma): ExTRI2; PMID 18039840

Repressed targets (1):
- VDR (vitamin D receptor): ExTRI2; PMID 9637681
